HH3 (cpd25813) in ModelSEED biochemistry

formula C25H29O5, charge -1, mass 410.0; SMILES CC(C)=CCCC1=CCC2C(=O)c3c(C=O)c([O-])c(O)c(C(C)C)c3C(=O)C2(C)C1; InChIKey YCZAHJSVHOSXPX-UHFFFAOYSA-M

Synonyms: heliocide H3

MetaCyc CPD-9743

Formed in:
- Myrcene + hemigossypolone <=> 3 H+ + HH3 (rxn25422)
- Myrcene + Acceptor + hemigossypolone <=> HH3 + Donor-H2 (rxn43067)